1-(9Z,12Z-octadecadienoyl)-sn-glycerol (cpd40600) in ModelSEED biochemistry

formula C21H38O4, charge 0; SMILES CCCCC/C=C\C/C=C\CCCCCCCC(=O)OC[C@@H](O)CO; InChIKey WECGLUPZRHILCT-GSNKCQISSA-N

Synonyms: (2S)-2,3-dihydroxypropyl (9Z,12Z)-octadeca-9,12-dienoate; (S)-1-O-linoleoylglycerol; (S)-1-monolinolein; 1-(9Z,12Z)-octadecadienoyl-sn-glycerol; 1-linoleoyl-sn-monoglyceride; MG (18:2(n-6)/0:0/0:0); sn-1-monolinoleoylglycerol

ChEBI 75561

Formed in:
- H2O + 1-Linoleoylglycerophosphocholine => H+ + Phosphocholine + 1-(9Z,12Z-octadecadienoyl)-sn-glycerol (rxn51321)
Consumed in:
- H2O + 1-(9Z,12Z-octadecadienoyl)-sn-glycerol => H+ + Glycerol + Linoleate (rxn51210)